IL-4 signaling pathway
Organism: Bos taurus. WikiPathways WP1055.
This pathway was inferred from Homo sapiens pathway WP395 with a 94.0% conversion rate.
Classified as: Interleukin mediated signaling pathway; interleukin-4 signaling pathway

IL-4 is a glycoprotein which is composed of 129 amino acids and has a molecular weight of 20kDa. IL-4 and IL-13 are produced by CD4+ cells and exhibit significant functional overlap. Both these cytokines play a critical role in the promotion of allergic responses. IL-4 is primarily involved in promoting the differentiation and proliferation of T helper 2 (TH2) cells and the synthesis of immunoglobulin E (IgE). Apart from its role in allergic responses including asthma, IL-4 was also found to regulate retinal progenitor proliferation, rod photoreceptor differentiation, cholinergic and GABAergic amacrine differentiation and neuroprotection and survival. IL-4 was also found to have regulatory effects in a number of neurological diseases including Alzheimer's disease, Multiple sclerosis, Experimental autoimmune encephelitis. It was also found to relieve inflammatory and neuropathic pain. IL-4 is capable of exerting its biological activities through interaction with two cell surface receptor complexes - Type I IL4 receptor and Type II IL4 Receptor. Both these receptor complexes comprise of a common IL4Rα (CD124) subunit, which is also the functional receptor chain. Type I IL-4 receptor is formed by the interaction of IL4Rα subunit with IL-2γc (CD132). Type II IL-4 receptor is formed by the interaction of IL-4Rα subunit with IL-13Rα. Interaction of IL-4 with its receptor results in receptor dimerization and activation. The Type I receptors activates JAK1 and 3, which are associated with the receptor subunits. The activated JAK phosphorylates tyrosine residues the cytoplasmic tails of the receptor which then serves as docking sites for a number of adaptor or signaling molecules including STAT6. Activated STAT6 dimerizes, translocated to the nucleus and transcriptionally actives genes responsive to IL-4. Many of the key functions of IL4 allergic disorders, including TH2 cell differentiation, airway hyper responsiveness, mucus cell metaplasia and IgE synthesis are dependent on STAT6 activation. Other phosphorylated tyrosine residue bind to proteins with phospho-tyrosine binding (PTB) motifs including IRS proteins. This results in the phosphorylation of the IRS proteins, which can then potentially activate the PI3K/AKT cascade by binding to the p85 subunit of PI3K or the Ras/Raf/MEK/ERK cascade. The PI3K/AKT pathway is thought to mediate the growth and survival signals in multiple IL-4 responsive cell types including T- and B- lymphocytes and natural killer cells.


Please access this pathway at NetSlim database.

If you use this pathway, please cite the following paper:
Kandasamy, K., Mohan, S. S., Raju, R., Keerthikumar, S., Kumar, G. S. S., Venugopal, A. K., Telikicherla, D., Navarro, J. D., Mathivanan, S., Pecquet, C., Gollapudi, S. K., Tattikota, S. G., Mohan, S., Padhukasahasram, H., Subbannayya, Y., Goel, R., Jacob, H. K. C., Zhong, J., Sekhar, R., Nanjappa, V., Balakrishnan, L., Subbaiah, R., Ramachandra, Y. L., Rahiman, B. A., Prasad, T. S. K., Lin, J., Houtman, J. C. D., Desiderio, S., Renauld, J., Constantinescu, S. N., Ohara, O., Hirano, T., Kubo, M., Singh, S., Khatri, P., Draghici, S., Bader, G. D., Sander, C., Leonard, W. J. and Pandey, A. (2010). NetPath: A public resource of curated signal transduction pathways.  Genome Biology . 11:R3.

How the pathway is wired (the order is not curated; it follows the arrows of the diagram):
1. IL2RG -> JAK3 {p} + CEBPA + CY + NU (IL-4 induces interaction of the common gamma chain with JAK3.)
2. JAK3 {p} -> FES
3. JAK3 {p} -> INPP5D
4. JAK3 {p} -> (IRS1 {P}, IRS2 {P}) (JAK3 associates with IRS1 in T cells and suggest that JAK/IRS association may be important for IRS-1 and IRS-2 tyrosine phosphorylation, which plays an important role in T lymphocyte activation.)
5. FES -> (IRS1 {P}, IRS2 {P})
6. FES -> PIK3R1
7. (IRS1 {P}, IRS2 {P}) -> PTPN11 (IL-4 induces association of Shp2 with IRS2 in TS1/IRS-1 cells)
8. (IRS1 {P}, IRS2 {P}) -> GRB2 + PIK3R1
9. PTPN11 -> PIK3R1 + GRB2
10. PTPN11 -> GAB2 (GAB2 interacts with SHP2 upon stimulation of BaF3 cells with IL-4.)
11. GAB2 -> PIK3R2 (IL-4 induces tyrosine phosphorylation of GAB2 and its subsequent interaction with p85 in BaF3 cells.)
12. SOCS5 -| JAK1
13. JAK1 -> IL4R {P} (IL-4 induces phosphorylation of JAK1 and subsequent association of JAK1 with IL-4 Receptor alpha chain.)
14. JAK1 -> FES (IL-4 induces interaction of Fes with JAK1 and subsequent phosphorylation of Fes in M12 cells.)
15. JAK1 -> INPP5D
16. JAK1 -> STAT6 {p}
17. JAK1 -> (IRS1 {P}, IRS2 {P})
18. STAT6 {p} -> STAT6 {P} (IL-4 stimulation led to STAT6 phosphorylation on Ser and Tyr 641 and subsequent dimerization of STAT6 in 293T cells.)
19. STAT6 {P} -> STAT6 {P} (dashed line)
20. JAK1 -> JAK1 (IL-4 stimulation leads to interaction of PRKCZ with JAK1 that subsequently leads to phosphorylation of JAK1 in primary embryo fibroblasts and 293 cells.)
21. TYK2 {P} -> (IRS1 {P}, IRS2 {P}) (dashed line)
22. vesicle is linked to Ligand
23. SOCS1 -| JAK1 (IL-4 induces physical association of SOCS1 with JAK1 and subsequent inhibition of JAK1 by SOCS1 in 293T cells.)
24. DOK2 {p} -> DOK2
25. DOK2 -> GRB2 (dashed line)
26. SOCS3 -| JAK1 (IL-4 stimulation Jak1 is a target of inhibition by both SOCS-1 and SOCS-3 in 293T cells.)
27. PTPN6 -> PIK3R1 (IL-4 stimulation leads to interaction of SHP-1 with p85 alpha subunit of PI3-kinase and subsequent dephosphorylation of p85 alpha by SHP-1 in a B cell line.)
28. STAT3 {P} -> STAT3 {P} (dashed line; IL-4 induces the Jak3-mediated phosphorylation and nuclear migration of STAT1, STAT3, and STAT5 in Spleen CD8+ T cells.)
29. STAT1 {P} -> STAT1 {P} (dashed line; IL-4 induces the Jak3-mediated phosphorylation and nuclear migration of STAT1, STAT3, and STAT5 in Spleen CD8+ T cells.)
30. SHC1 {P} -> GRB2
31. STAT5B {P} -> STAT5A {P} (dashed line; IL-4 induces the Jak3-mediated phosphorylation and nuclear migration of STAT1, STAT3, and STAT5 in Spleen CD8+ T cells.)
32. SOS1 -> MAPK1 {P} (dashed line)
33. CBL {P} -> PIK3R2 (IL-4 induces interaction of p85 subunit of PI3-kinase with Cbl in BaF3 cells.)
34. STAT6 {P} -> STAT6 {P} (dashed line; JAK1 phosphorylates STAT6 at tyrosine 641 under IL-4 stimulation and induces the translocation from cytoplasm to nucleus in Daudi cells and lung tumor myo fibroblasts respectively. It is PKC-zeta dependant translocation.)
35. STAT6 {P} -> FOS (IL-4 induces tyrosine phosphorylation of STAT6 and subsequent binding to p65 subunit of NFkB in B cells.)
36. PIK3CD -> CHUK {P} (dashed line)
37. IKBKB {P} -> BIKBA (NFKBIA) {P}
38. IKBKB {P} -> NFKB1 {P} (dashed line)
39. NFKB1 {P} -> NFKB1 (dashed line; IL-4 stimulation leads to activation of NFkB1 and subsequent translocation to the nucleus in LNCaP.)
40. PIK3CA -> AKT1 {P} (dashed line)
41. AKT1 {P} -> RPS6KB1 {p} (dashed line)
42. AKT1 {P} -> BAD {P} (dashed line)
43. MAPK3 {P} -> MAPK1 {p} (dashed line)
44. MAPK11 {p} -> ATF2 (IL-4 induces the activation of p38 MAPK beta and subsequent phosphorylation of ATF-2 in mouse B cells.)
45. MAPK14 {p} -> ELK1 (IL-4 induces activation of Elk1 by p38 MAPK alpha in mouse splenic B cells.)
46. MAPK14 {p} -> ATF2
47. MAPK3 {p} -> ELK1
48. MAPK3 {p} drives transcription or translation of FOS RNA
49. STAT6 {P} -> FLNA + CEBPB
50. gene expression drives transcription or translation of BIRC5 RNA (this step -> GATA3 RNA (transcription/translation); this step -> HRH1 RNA (transcription/translation))

Also drawn, without a connecting line: (IRS1 {P}, IRS2 {P}); STAT5B {P}

Members (54): MAPK3, BIRC5, STAT1, HRH1, NFIL3, PTPN11, STAT6, CEBPB, RELA, TYK2, FOS, GATA3, MAPK11, FLNA, FES, JAK2, SHC1, NFKB1, SOCS5, RPS6KB1, EP300, CEBPA, CBL, PTPN6, ATF2, INPP5D, IRS1, IRS2, PIK3R2, BAD, SOCS1, GAB2, MAPK14, ELK1, IL4, JAK1, STAT5B, IL2RG, AKT1, SOS1, IL4R, STAT3, MAPK1, PIK3CA, GRB2, PIK3CD, JAK3, DOK2, STAT5A, PIK3R1, NFKBIA, IKBKB, CHUK, SOCS3

Diagram labels: IL-4 Signaling Pathway; LEGEND; mRNA; Protein; Enzyme complex; Protein-protein interaction; Protein - protein dissociation; Leads to through unknown mechanism; Positive regulation of gene expression; Negative regulation of gene expression; Auto catalysis; Acetylation; Deacetylation; Phosphorylation; Dephosphorylation; Sumoylation; Desumoylation; Ubiquitination; Deubiquitination; Methylation; Demethylation; Palmitoylation; Proteolytic cleavage; Inhibition; Transport; Induced catalysis; Translocation; Plasma membrane; Cytoplasm; Extracellular; Endosome; Endoplasmic reticulum; Golgi apparatus; Mitochondrion; Nucleus
Notes on components:
- IL2RG: IL-4 induces the formation of a complex consisting of IL-4 receptor alpha and common gamma chain.
- PIK3CD: IL-4 induces the interaction of PIK3CD,PIK3CA with PIK3R1,PIK3R2 in human neutrophils.
- DOK2: IL-4 stimulation leads to tyrosine phosphorylation of DOK2 and subsequent interaction of DOK2 with N-terminal SH2 domain of RASA1 in 32D cells.
References:
- Kandasamy K et al. (2010) NetPath: a public resource of curated signal transduction pathways. Genome Biol. PMID 20067622